Type: protein
Organism: Homo sapiens

Targets:
1. [this protein] up-regulates Osteoblast_differentiation (phenotype) (indirect). PMID 11792318
2. [this protein] increases the expression of BGLAP by transcriptional regulation (indirect). PMID 11792318
3. [this protein] increases the expression of IFITM5 by transcriptional regulation (indirect). PMID 23530031

Regulator: SP7
Identifier: Q8TDD2
Protein name: Transcription factor Sp7